Pathway: IMP biosynthesis via de novo pathway
Organism: Pseudomonas savastanoi pv. phaseolicola (strain 1448A / Race 6) (Pseudomonas syringae pv. phaseolicola (strain 1448A / Race 6))

Class: Purine metabolism

Sub-pathway: 5-amino-1-(5-phospho-D-ribosyl)imidazole-4-carboxamide from 5-amino-1-(5-phospho-D-ribosyl)imidazole-4-carboxylate
Step 1 of 2: Phosphoribosylaminoimidazole-succinocarboxamide synthase, gene purC (PSPPH_1540), UniProt Q48LD2, EC 6.3.2.6
  5-amino-1-(5-phospho-D-ribosyl)imidazole-4-carboxylate + L-aspartate + ATP = (2S)-2-[5-amino-1-(5-phospho-beta-D-ribosyl)imidazole-4-carboxamido]succinate + ADP + phosphate + 2 H(+) [RHEA:22628]
  Evidence for the pathway: by sequence model

Sub-pathway: N(2)-formyl-N(1)-(5-phospho-D-ribosyl)glycinamide from N(1)-(5-phospho-D-ribosyl)glycinamide (formate route)
Step 1 of 1: Formate-dependent phosphoribosylglycinamide formyltransferase, gene purT (PSPPH_1349), UniProt Q48LW5, EC 6.3.1.21
  N(1)-(5-phospho-beta-D-ribosyl)glycinamide + formate + ATP => N(2)-formyl-N(1)-(5-phospho-beta-D-ribosyl)glycinamide + ADP + phosphate + H(+) [RHEA:24829]
  Function: Involved in the de novo purine biosynthesis. Catalyzes the transfer of formate to 5-phospho-ribosyl-glycinamide (GAR), producing 5-phospho-ribosyl-N-formylglycinamide (FGAR). Formate is provided by PurU via hydrolysis of 10-formyl-tetrahydrofolate.
  Evidence for the pathway: by sequence model

Sub-pathway: 5-amino-1-(5-phospho-D-ribosyl)imidazole from N(2)-formyl-N(1)-(5-phospho-D-ribosyl)glycinamide
Step 1 of 2: Phosphoribosylformylglycinamidine synthase, gene purL (PSPPH_1341), UniProt Q48LX3, EC 6.3.5.3
  N(2)-formyl-N(1)-(5-phospho-beta-D-ribosyl)glycinamide + L-glutamine + ATP + H2O = 2-formamido-N(1)-(5-O-phospho-beta-D-ribosyl)acetamidine + L-glutamate + ADP + phosphate + H(+) [RHEA:17129]
  Location: Cytoplasm
  Evidence for the pathway: by sequence model
Step 2 of 2: Phosphoribosylformylglycinamidine cyclo-ligase, gene purM (PSPPH_3710), UniProt Q48FI4, EC 6.3.3.1
  2-formamido-N(1)-(5-O-phospho-beta-D-ribosyl)acetamidine + ATP = 5-amino-1-(5-phospho-beta-D-ribosyl)imidazole + ADP + phosphate + H(+) [RHEA:23032]
  Location: Cytoplasm
  Evidence for the pathway: by sequence model
